LiaR regulon
Bacillus cereus ATCC 14579, RegPrecise 3

Biological process: Cell wall-active antibiotics stress response
Effector: LiaS, sensor histidine kinase (bacitracin, nisin, ramoplanin, vancomycin)
Regulator family: OmpR
Regulator locus tag: BC1439
Regulog: LiaR - Bacillales
Regulator type: Transcription factor
Regulation mode: activator
Size: 5 genes in 1 operons
Method: comparative genomics reconstruction; positions are relative to the first gene's start codon

Regulated operons:
Operon liaI-liaH-liaF-liaS-liaR
  Site: CTCGGTCTTAAGTCTGAG at -102 (score 4.7)
  liaI (BC1435): Predicted membrane protein LiaI
  liaH (BC1436): Protein LiaH, similar to phage shock protein A
  liaF (BC1437): Inhibitor of LiaR-dependent gene expression LiaF
  liaS (BC1438): Two-component sensor histidine kinase sensing cell wall stress
  liaR (BC1439): Two component transcriptional regulator, LuxR family
